Ruminal biohydrogenation pathways of Alpha-linolenic acid (cis-9 cis-12 cis-15 C18:3)
Characterization of cis-9 trans-11 trans-15 C18:3 in milk fat by GC and covalent adduct chemical ionization tandem MS. Pilar Gómez-Cortés, et al. J Lipid Res. 2009 Dec;50(12):2412-2420. PMC2781313, F8

Ruminal biohydrogenation pathways of α-linolenic acid (cis-9 cis-12 cis-15 C18:3). Solid lines represent the major metabolic pathway (), whereas the dotted arrows represent putative biohydrogenation pathways, including the unknown intermediates detected in this study.
